A compound

Properties:
  Formula: C11H11BrN2O2
  Exact mass: 282.0004
  Mol weight: 283.12

Pathways:
  Biosynthesis of various other secondary metabolites (map00997)
  Metabolic pathways (map01100)
  Biosynthesis of secondary metabolites (map01110)

Modules:
  Aetokthonotoxin biosynthesis, tryptophan => aetokthonotoxin (M01073)

The compound described above: 5-Bromo-L-tryptophan
KEGG compound C23128

Cross-references:
  PubChem: 522705644
